Organism: Saccharolobus islandicus (strain Y.G.57.14 / Yellowstone #1) (Sulfolobus islandicus)

Sub-pathway: L-isoleucine from 2-oxobutanoate
Step 2 of 4: Ketol-acid reductoisomerase (NADP(+)), gene ilvC (YG5714_1559), UniProt C3NET2, EC 1.1.1.86
  (2R)-2,3-dihydroxy-3-methylbutanoate + NADP(+) = (2S)-2-acetolactate + NADPH + H(+) [RHEA:22068]
  (2R,3R)-2,3-dihydroxy-3-methylpentanoate + NADP(+) = (S)-2-ethyl-2-hydroxy-3-oxobutanoate + NADPH + H(+) [RHEA:13493]
  Cofactors: Mg(2+)
  Function: Involved in the biosynthesis of branched-chain amino acids (BCAA). Catalyzes an alkyl-migration followed by a ketol-acid reduction of (S)-2-acetolactate (S2AL) to yield (R)-2,3-dihydroxy-isovalerate. In the isomerase reaction, S2AL is rearranged via a Mg-dependent methyl migration to produce 3-hydroxy-3-methyl-2-ketobutyrate (HMKB). In the reductase reaction, this 2-ketoacid undergoes a metal-dependent reduction by NADPH to yield (R)-2,3-dihydroxy-isovalerate.
  Evidence for the pathway: by sequence model
Step 3 of 4: Dihydroxy-acid dehydratase, gene ilvD (YG5714_2395), UniProt C3N9R7, EC 4.2.1.9
  (2R)-2,3-dihydroxy-3-methylbutanoate => 3-methyl-2-oxobutanoate + H2O [RHEA:24809]
  (2R,3R)-2,3-dihydroxy-3-methylpentanoate => (S)-3-methyl-2-oxopentanoate + H2O [RHEA:27694]
  Cofactors: [2Fe-2S] cluster, Mg(2+)
  Evidence for the pathway: by sequence model

Pathway: L-isoleucine biosynthesis (amino-acid biosynthesis) in Saccharolobus islandicus (strain Y.G.57.14 / Yellowstone #1) (Sulfolobus islandicus).
